EC 1.2.1.8: betaine-aldehyde dehydrogenase

Other names: BADH; betaine aldehyde dehydrogenase; betaine aldehyde oxidase
Class: Oxidoreductases (EC 1.-.-.-) > Acting on the aldehyde or oxo group of donors (EC 1.2.-.-) > With NAD(+) or NADP(+) as acceptor (EC 1.2.1.-)
Reaction catalysed:
- betaine aldehyde + NAD(+) + H2O = glycine betaine + NADH + 2 H(+)
Rhea reactions: betaine aldehyde + NAD(+) + H2O = glycine betaine + NADH + 2 H(+) (RHEA:15305)
Comments:
- In many bacteria, plants and animals, the osmoprotectant betaine is synthesized in two steps: (1) choline to betaine aldehyde and (2) betaine aldehyde to betaine.
- This enzyme is involved in the second step and appears to be the same in plants, animals and bacteria.
- In contrast, different enzymes are involved in the first reaction.
- In plants, this reaction is catalyzed by EC 1.14.15.7, whereas in animals and many bacteria, it is catalyzed by either membrane-bound EC 1.1.99.1 or soluble EC 1.1.3.17.
- In some bacteria, betaine is synthesized from glycine through the actions of EC 2.1.1.156 and EC 2.1.1.157.
Cofactors recorded on its proteins: FAD (118), K(+) (113)
Pathways recorded on its proteins:
- Amine and polyamine biosynthesis; betaine biosynthesis via choline pathway; betaine from betaine aldehyde (133)
- Amine and polyamine biosynthesis; betaine biosynthesis via choline pathway; betaine aldehyde from choline (cytochrome c reductase route) (118)

Swiss-Prot proteins (251 in 155 organisms):
- Acinetobacter baumannii (strain AB0057): betA (B7I895), betB (B7I896)
- Acinetobacter baumannii (strain AB307-0294): betA (B7GYG5), betB (B7GYG4)
- Acinetobacter baumannii (strain ACICU): betA (B2HV79), betB (B2HV80)
- Acinetobacter baumannii (strain ATCC 17978 / DSM 105126 / CIP 53.77 / LMG 1025 / NCDC KC755 / 5377): betB (A3M365)
- Acinetobacter baumannii (strain AYE): betA (B0V945), betB (B0V944)
- Acinetobacter baumannii (strain SDF): betA (B0VST3), betB (B0VST2)
- Acinetobacter baylyi (strain ATCC 33305 / BD413 / ADP1): betA (Q6FDF9), betB (Q6FDF8)
- Agrobacterium fabrum (strain C58 / ATCC 33970) (Agrobacterium tumefaciens (strain C58)): betA (Q8UH55), betB (Q8UH56)
- Amaranthus hypochondriacus (Prince-of-Wales feather) (Amaranthus hybridus var. hypochondriacus): BADH4 (O04895)
- Arabidopsis thaliana (Mouse-ear cress): ALDH10A8 (Q9S795), ALDH10A9 (Q9STS1)
- Atriplex hortensis (Mountain spinach): P42757
- Bacillus subtilis (strain 168): gbsA (P71016)
- Beta vulgaris (Sugar beet): P28237
- Bos taurus (Bovine): ALDH7A1 (Q2KJC9)
- Brucella abortus (strain 2308): betB (Q2YMP8)
- Brucella abortus (strain S19): betB (B2SA42)
- Brucella abortus biovar 1 (strain 9-941): betB (Q57EI0)
- Brucella anthropi (strain ATCC 49188 / DSM 6882 / CCUG 24695 / JCM 21032 / LMG 3331 / NBRC 15819 / NCTC 12168 / Alc 37) (Ochrobactrum anthropi): betA (A6X2G7), betB (A6X2G8)
- Brucella canis (strain ATCC 23365 / NCTC 10854 / RM-666): betA (A9M9H8), betB (A9M9H7)
- Brucella melitensis biotype 1 (strain ATCC 23456 / CCUG 17765 / NCTC 10094 / 16M): betA (Q8YFY2), betB (Q8YFY0)
- Brucella melitensis biotype 2 (strain ATCC 23457): betB (C0RHQ3)
- Brucella ovis (strain ATCC 25840 / 63/290 / NCTC 10512): betA (A5VPA6), betB (A5VPA5)
- Brucella suis (strain ATCC 23445 / NCTC 10510): betA (B0CKN4), betB (B0CKN3)
- Brucella suis biovar 1 (strain 1330): betA (Q8G1Z8), betB (Q8G1Z9)
- Burkholderia ambifaria (strain ATCC BAA-244 / DSM 16087 / CCUG 44356 / LMG 19182 / AMMD) (Burkholderia cepacia (strain AMMD)): betA (Q0B711), betB (Q0B712)
- Burkholderia ambifaria (strain MC40-6): betA (B1Z034), betB (B1Z033)
- Burkholderia cenocepacia (strain ATCC BAA-245 / DSM 16553 / LMG 16656 / NCTC 13227 / J2315 / CF5610) (Burkholderia cepacia (strain J2315)): betA (B4EHJ2), betB (B4EHJ1)
- Burkholderia cenocepacia (strain HI2424): betA (A0B2F7), betB (A0B2F6)
- Burkholderia lata (strain ATCC 17760 / DSM 23089 / LMG 22485 / NCIMB 9086 / R18194 / 383): betA (Q39A44), betB (Q39A43)
- Burkholderia mallei (strain ATCC 23344): betA (Q62CH8), betB (Q62CH7)
- Burkholderia mallei (strain NCTC 10229): betB (A2RWD6)
- Burkholderia mallei (strain NCTC 10247): betB (A3MEC6)
- Burkholderia mallei (strain SAVP1): betB (A1UVS4)
- Burkholderia multivorans (strain ATCC 17616 / 249): betA (A9AMZ9), betB (A9AN00)
- Burkholderia orbicola (strain AU 1054): betA (Q1BQE2), betB (Q1BQE1)
- Burkholderia orbicola (strain MC0-3): betA (B1K707), betB (B1K708)
- Burkholderia pseudomallei (strain 1106a): betB (A3P6B0)
- Burkholderia pseudomallei (strain 1710b): betA (Q3JLL7), betB (Q3JLL8)
- Burkholderia pseudomallei (strain 668): betB (A3NKP8)
- Burkholderia pseudomallei (strain K96243): betA (Q63KK7), betB (Q63KK8)
- Burkholderia thailandensis (strain ATCC 700388 / DSM 13276 / CCUG 48851 / CIP 106301 / E264): betA (Q2T6D0)
- Burkholderia vietnamiensis (strain G4 / LMG 22486) (Burkholderia cepacia (strain R1808)): betA (A4JJG6), betB (A4JJG5)
- Cereibacter sphaeroides (strain ATCC 17023 / DSM 158 / JCM 6121 / CCUG 31486 / LMG 2827 / NBRC 12203 / NCIMB 8253 / ATH 2.4.1.) (Rhodobacter sphaeroides): betB (Q3J4E9)
- Cereibacter sphaeroides (strain ATCC 17025 / ATH 2.4.3) (Rhodobacter sphaeroides): betB (A4WUY6)
- Cereibacter sphaeroides (strain ATCC 17029 / ATH 2.4.9) (Rhodobacter sphaeroides): betB (A3PI00)
- Cereibacter sphaeroides (strain KD131 / KCTC 12085) (Rhodobacter sphaeroides): betB (B9KNS6)
- Chromohalobacter israelensis (strain ATCC BAA-138 / DSM 3043 / CIP 106854 / NCIMB 13768 / 1H11) (Chromohalobacter salexigens): betA1 (Q1QXE1), betB (Q9L4K1)
- Citrobacter koseri (strain ATCC BAA-895 / CDC 4225-83 / SGSC4696): betA (A8AJN0)
- Cronobacter sakazakii (strain ATCC BAA-894) (Enterobacter sakazakii): betA (A7MFA8)
- Danio rerio (Zebrafish) (Brachydanio rerio): aldh7a1 (A0A8M1PLI9)
- Ectopseudomonas mendocina (strain ymp) (Pseudomonas mendocina): betA (A4XPI5), betB (A4XPI6)
- Escherichia coli (strain 55989 / EAEC): betA (B7L439), betB (B7L441)
- Escherichia coli (strain ATCC 8739 / DSM 1576 / NBRC 3972 / NCIMB 8545 / WDCM 00012 / Crooks): betA (B1J0W6), betB (B1J0W5)
- Escherichia coli (strain K12 / DH10B): betA (B1XE52), betB (B1XET7)
- Escherichia coli (strain K12): betA (P17444), betB (P17445)
- Escherichia coli (strain SE11): betA (B6I074), betB (B6I075)
- Escherichia coli (strain SMS-3-5 / SECEC): betA (B1LIJ7), betB (B1LIJ8)
- Escherichia coli (strain UTI89 / UPEC): betA (Q1RFM3)
- Escherichia coli O127:H6 (strain E2348/69 / EPEC): betA (B7UJG4), betB (B7UJG5)
- Escherichia coli O139:H28 (strain E24377A / ETEC): betA (A7ZI50), betB (A7ZI51)
- Escherichia coli O157:H7: betA (Q8X6C6), betB (Q7AH91)
- Escherichia coli O157:H7 (strain EC4115 / EHEC): betA (B5Z1R0), betB (B5Z1R1)
- Escherichia coli O17:K52:H18 (strain UMN026 / ExPEC): betA (B7N8L3), betB (B7N8L4)
- Escherichia coli O45:K1 (strain S88 / ExPEC): betA (B7MCD0), betB (B7MCD1)
- Escherichia coli O6:H1 (strain CFT073 / ATCC 700928 / UPEC): betA (Q8FKI9), betB (Q8FKI8)
- Escherichia coli O6:K15:H31 (strain 536 / UPEC): betA (Q0TKW1), betB (Q0TKW0)
- Escherichia coli O7:K1 (strain IAI39 / ExPEC): betB (B7NK50)
- Escherichia coli O8 (strain IAI1): betA (B7M2V5), betB (B7M2V6)
- Escherichia coli O9:H4 (strain HS): betA (A7ZWV4), betB (A7ZWV5)
- Homo sapiens (Human): ALDH7A1 (P49419)
- Hordeum vulgare (Barley): Q40024
- Klebsiella pneumoniae subsp. pneumoniae (strain ATCC 700721 / MGH 78578): betA (A6T613)
- Klebsiella variicola (strain 342) (Klebsiella pneumoniae): betA (B5Y008), betB (B5Y007)
- Marinomonas sp. (strain MWYL1): betB (A6W2P7)
- Mesorhizobium japonicum (strain LMG 29417 / CECT 9101 / MAFF 303099) (Mesorhizobium loti (strain MAFF 303099)): betA (Q985M5), betB (Q985M6)
- Mus musculus (Mouse): Aldh7a1 (Q9DBF1)
- Oryza sativa subsp. indica (Rice): BADH2 (B3VMC0)
- Oryza sativa subsp. japonica (Rice): BADH1 (O24174), BADH2 (Q84LK3)
- Paraburkholderia phymatum (strain DSM 17167 / CIP 108236 / LMG 21445 / STM815) (Burkholderia phymatum): betA (B2JS89), betB (B2JS88)
- Paraburkholderia phytofirmans (strain DSM 17436 / LMG 22146 / PsJN) (Burkholderia phytofirmans): betA (B2TCJ8), betB (B2TCJ9)
- Paraburkholderia xenovorans (strain LB400): betA (Q13NG7), betB (Q13NG6)
- Pectobacterium atrosepticum (strain SCRI 1043 / ATCC BAA-672) (Erwinia carotovora subsp. atroseptica): betA (Q6D6D9), betB (Q6D6E0)
- Pectobacterium carotovorum subsp. carotovorum (strain PC1): betA (C6DKY4), betB (C6DKY5)
- Photobacterium profundum (strain SS9): betA (Q6LGH5)
- Proteus mirabilis (strain HI4320): betA (B4EX94)
- Pseudomonas aeruginosa (strain ATCC 15692 / DSM 22644 / CIP 104116 / JCM 14847 / LMG 12228 / 1C / PRS 101 / PAO1): betA (Q9HTJ2), betB (Q9HTJ1)
- Pseudomonas aeruginosa (strain LESB58): betA (B7V5R3), betB (B7V5R4)
- Pseudomonas aeruginosa (strain UCBPP-PA14): betA (Q02DZ0), betB (Q02DY9)
- Pseudomonas entomophila (strain DSM 28517 / CCUG 61470 / CECT 7985 / L48): betA (Q1IG70), betB (Q1IG69)
- Pseudomonas fluorescens (strain ATCC BAA-477 / NRRL B-23932 / Pf-5): betA (Q4K4K7), betB (Q4K4K8)
- Pseudomonas fluorescens (strain Pf0-1): betA (Q3K5H3), betB (Q3K5H4)
- Pseudomonas fluorescens (strain SBW25): betA (C3K3D3), betB (C3K3D2)
- Pseudomonas paraeruginosa (strain DSM 24068 / PA7) (Pseudomonas aeruginosa (strain PA7)): betA (A6VEI3), betB (A6VEI4)
- Pseudomonas putida (strain ATCC 47054 / DSM 6125 / CFBP 8728 / NCIMB 11950 / KT2440): betA (Q88CW6), betB (Q88CW7)
- Pseudomonas putida (strain ATCC 700007 / DSM 6899 / JCM 31910 / BCRC 17059 / LMG 24140 / F1): betA (A5WA97), betB (A5WA96)
- Pseudomonas putida (strain GB-1): betA (B0KN19), betB (B0KN18)
- Pseudomonas putida (strain W619): betB (B1J2K9)
- Pseudomonas savastanoi pv. phaseolicola (strain 1448A / Race 6) (Pseudomonas syringae pv. phaseolicola (strain 1448A / Race 6)): betA (Q48CM7), betB (Q48CM6)
- Pseudomonas syringae pv. syringae (strain B728a): betA (Q4ZM63), betB (Q4ZM62)
- Pseudomonas syringae pv. tomato (strain ATCC BAA-871 / DC3000): betA (Q88AE7), betB (Q88AE9)
- Rattus norvegicus (Rat): Aldh7a1 (Q64057)
- Rhizobium etli (strain ATCC 51251 / DSM 11541 / JCM 21823 / NBRC 15573 / CFN 42): betA (Q2KB43), betB (Q2KB42)
- Rhizobium etli (strain CIAT 652): betA (B3PTE0), betB (B3PTE1)
- Rhizobium johnstonii (strain DSM 114642 / LMG 32736 / 3841) (Rhizobium leguminosarum bv. viciae): betA (Q1MJU4), betB (Q1MJU3)
- Rhizobium leguminosarum bv. trifolii (strain WSM2304): betA (B5ZUG2), betB (B5ZUG3)
- Rhizobium meliloti (strain 1021) (Ensifer meliloti) (Sinorhizobium meliloti): betA (P54223), betB1 (P54222), betB2 (Q92YD2)
- Rhizobium rhizogenes (strain K84 / ATCC BAA-868) (Agrobacterium radiobacter): betA (B9JBA2), betB (B9JBA3)
- Schizosaccharomyces pombe (strain 972 / ATCC 24843) (Fission yeast): meu8 (O59808)
- Serratia proteamaculans (strain 568): betA (A8GBX9), betB (A8GBX8)
- Shigella flexneri serotype 5b (strain 8401): betA (Q0T7N0), betB (Q0T7M9)
- Sinorhizobium fredii (strain NBRC 101917 / NGR234): betA (C3MIE4), betB (C3MIE5)
- Sinorhizobium medicae (strain WSM419) (Ensifer medicae): betA (A6U6Y8), betB (A6U6Y9)
- Solanum lycopersicum (Tomato) (Lycopersicon esculentum): AMADH1 (Q56R04)
- Spinacia oleracea (Spinach): BADH (P17202)
- Staphylococcus aureus (strain COL): betA (Q5HCU1)
- Staphylococcus aureus (strain JH1): betA (A6U4Z2)
- Staphylococcus aureus (strain JH9): betA (A5IW37)
- Staphylococcus aureus (strain MRSA252): betA (Q6GDJ1)
- Staphylococcus aureus (strain MSSA476): betA (Q6G664)
- Staphylococcus aureus (strain MW2): betA (Q8NUM0)
- Staphylococcus aureus (strain Mu3 / ATCC 700698): betA (A7X6Z3)
- Staphylococcus aureus (strain Mu50 / ATCC 700699): betA (P60336)
- Staphylococcus aureus (strain N315): betA (P60337)
- Staphylococcus aureus (strain NCTC 8325 / PS 47): betA (Q2FV11)
- Staphylococcus aureus (strain Newman): betA (A6QK99)
- Staphylococcus aureus (strain USA300 / TCH1516): betA (A8Z5A4)
- Staphylococcus aureus (strain USA300): betA (Q2FDP9)
- Staphylococcus aureus (strain bovine RF122 / ET3-1): betA (Q2YWJ5)
- Staphylococcus epidermidis (strain ATCC 12228 / FDA PCI 1200): betA (Q8CMY2)
- Staphylococcus epidermidis (strain ATCC 35984 / DSM 28319 / BCRC 17069 / CCUG 31568 / BM 3577 / RP62A): betA (Q5HL11)
- Staphylococcus haemolyticus (strain JCSC1435): betA (Q4L9D7)
- Staphylococcus saprophyticus subsp. saprophyticus (strain ATCC 15305 / DSM 20229 / NCIMB 8711 / NCTC 7292 / S-41): betA (Q4A0Q1)
- Staphylococcus xylosus: betA (Q9X2M2)
- Stenotrophomonas maltophilia (strain K279a): betA (B2FQ89), betB (B2FQ90)
- Stenotrophomonas maltophilia (strain R551-3): betA (B4SHV9), betB (B4SHW0)
- Stutzerimonas stutzeri (strain A1501) (Pseudomonas stutzeri): betB (A4VKC2)
- Vibrio atlanticus (strain LGP32) (Vibrio splendidus (strain Mel32)): betB (B7VQ28)
- Vibrio campbellii (strain ATCC BAA-1116): betA (A7N2P9), betB (A7N2Q0)
- Vibrio parahaemolyticus serotype O3:K6 (strain RIMD 2210633): betB (Q87H52)
- Vibrio vulnificus (strain CMCP6): betA (Q8D3K2), betB (Q8D3K3)
- Vibrio vulnificus (strain YJ016): betA (Q7MF12), betB (Q7MF13)
- Xanthomonas campestris pv. campestris (strain 8004): betA (Q4UYN5), betB (Q4UYN4)
- Xanthomonas campestris pv. campestris (strain ATCC 33913 / DSM 3586 / NCPPB 528 / LMG 568 / P 25): betA (Q8P5D7), betB (Q8P5D8)
- Xanthomonas campestris pv. campestris (strain B100): betA (B0RNU9), betB (B0RNV0)
- Xanthomonas citri pv. citri (strain 306): betA (Q8PPG8), betB (Q8PPG7)
- Xanthomonas euvesicatoria pv. vesicatoria (strain 85-10) (Xanthomonas campestris pv. vesicatoria): betA (Q3BXK8), betB (Q3BXK7)
- Yersinia pestis: betA (Q8ZGW0), betB (Q8ZGV9)
- Yersinia pestis (strain Pestoides F): betA (A4TNP2), betB (A4TNP1)
- Yersinia pestis bv. Antiqua (strain Antiqua): betA (Q1C932), betB (Q1C931)
- Yersinia pestis bv. Antiqua (strain Nepal516): betA (Q1CFR7), betB (Q1CFR8)
- Yersinia pseudotuberculosis serotype I (strain IP32953): betA (Q66D54), betB (Q66D53)
- Yersinia pseudotuberculosis serotype IB (strain PB1/+): betA (B2K8U4), betB (B2K8U5)
- Yersinia pseudotuberculosis serotype O:1b (strain IP 31758): betA (A7FKL6), betB (A7FKL5)
- Yersinia pseudotuberculosis serotype O:3 (strain YPIII): betA (B1JSR0), betB (B1JSQ9)
- Zea mays (Maize): AMADH1A (C0P9J6), AMADH1B (G5DDC2)
